Thyroid receptor antagonism and subsequent adverse neurodevelopmental outcomes
Homo sapiens pathway, WikiPathways WP5741
Classified as: brain disease pathway

Molecular Adverse Outcome Pathway for AOP 300, "Thyroid Receptor Antagonism and Subsequent Adverse Neurodevelopmental Outcomes in Mammals". Key Event nodes and the relationships between them are from AOP-Wiki RDF 97191db (2026-08-01); the green pathway nodes are the molecular pathways mapped to each Key Event and approved in the molAOP Builder (snapshot 2026-08-13). The source AOP was developed in a non-human species; the mapped molecular pathways are human.

How the pathway is wired:
- KE1656: Antagonism, Thyroid Receptor is linked to [Thyroid hormones production and peripheral downstream signaling effects]
- KE1656: Antagonism, Thyroid Receptor -> KE756: Hippocampal gene expression, Altered
- KE1656: Antagonism, Thyroid Receptor -> KE402: Cognitive function, decreased
- KE756: Hippocampal gene expression, Altered is linked to [Hippocampal synaptogenesis and neurogenesis]
- KE756: Hippocampal gene expression, Altered -> KE757: Hippocampal anatomy, Altered
- KE757: Hippocampal anatomy, Altered is linked to [Hippocampal synaptogenesis and neurogenesis]
- KE757: Hippocampal anatomy, Altered is linked to [Wnt signaling in adult hippocampal neurogenesis]
- KE757: Hippocampal anatomy, Altered -> KE758: Hippocampal Physiology, Altered
- KE758: Hippocampal Physiology, Altered is linked to [Complement system in neuronal development and plasticity]
- KE758: Hippocampal Physiology, Altered is linked to [Hippocampal synaptogenesis and neurogenesis]
- KE758: Hippocampal Physiology, Altered -> KE402: Cognitive function, decreased

Linked pathways: Wnt signaling in adult hippocampal neurogenesis; Complement system in neuronal development and plasticity; Thyroid hormones production and peripheral downstream signaling effects; Hippocampal synaptogenesis and neurogenesis
Notes on components:
- [Wnt signaling in adult hippocampal neurogenesis]: molAOP Builder mapping: medium confidence, causative connection; assessment relationship=causative, basis=likely, specificity=includes, coverage=minor; approved 2026-08-11T11:47:11.296475
- [Complement system in neuronal development and plasticity]: molAOP Builder mapping: medium confidence, other connection; assessment relationship=bidirectional, basis=likely, specificity=includes, coverage=minor; approved 2026-08-11T11:47:07.271097
- [Thyroid hormones production and peripheral downstream signaling effects]: molAOP Builder mapping: medium confidence, causative connection; assessment relationship=causative, basis=likely, specificity=includes, coverage=minor; approved 2026-08-10T08:17:59.989171
- [Hippocampal synaptogenesis and neurogenesis]: molAOP Builder mapping: high confidence, causative connection; assessment relationship=causative, basis=known, specificity=includes, coverage=keysteps; approved 2026-08-11T11:47:13.295827
- [Hippocampal synaptogenesis and neurogenesis]: molAOP Builder mapping: high confidence, causative connection; assessment relationship=causative, basis=likely, specificity=includes, coverage=keysteps; approved 2026-08-11T11:46:57.939346
- [Hippocampal synaptogenesis and neurogenesis]: molAOP Builder mapping: high confidence, causative connection; assessment relationship=causative, basis=known, specificity=includes, coverage=keysteps; approved 2026-08-11T11:47:17.464664
References:
- Martens M et al. (2022) Providing Adverse Outcome Pathways from the AOP-Wiki in a Semantic Web Format to Increase Usability and Accessibility of the Content Appl In Vitro Toxicol. PMID 35388368
- Martens M et al. (2018) Introducing WikiPathways as a Data-Source to Support Adverse Outcome Pathways for Regulatory Risk Assessment of Chemicals and Nanomaterials Front Genet. PMID 30622555